Reaction: O2 + Sinapate <-> 2 H2O + Oxidized donor (SABIO-RK)

Bacillus altitudinis: laccase (EC 1.10.3.2), A0A193DSS0. Source: Hydrogen Peroxide-Resistant CotA and YjqC of Bacillus altitudinis Spores Are a Promising Biocatalyst for Catalyzing Reduction of Sinapic Acid and Sinapine in Rapeseed Meal (PMID 27362423).
  Sinapate + O2 => Oxidized donor + H2O; tissue spore; cofactor Cu2+; rate law Michaelis-Menten; pH 8, 65 °C; kcat 21.3 s^-1, Vmax 0.0003632 mol s^-1 g^-1, kcat/Km(Sinapate) 6.9e+04 M^-1 s^-1, Km(Sinapate) 0.000308 M, concentration(Sinapate) 2e-05 to 0.0001 M
  O2 + Sinapate => Oxidized donor + H2O; tissue spore; cofactor Cu2+; rate law Michaelis-Menten; pH 9, 75 °C; Km(Sinapate) 0.000909 M, Vmax/Km(Sinapate) 0.0006167 l s^-1, Vmax 5.633e-07 mol/s, concentration(Sinapate) 2e-05 to 0.0001 M
Bacillus subtilis: laccase (EC 1.10.3.2), cotA (P07788). Source: Structural insight into the oxidation of sinapic acid by CotA laccase (PMID 25799944).
  O2 + Sinapate => H2O + Oxidized donor; recombinant; pH 7, 40 °C; kcat/Km(Sinapate) 8.2e+04 ± 1000 M^-1 s^-1, kcat 39 ± 5 s^-1, Km(Sinapate) 0.00048 ± 5.9e-05 M
  Sinapate + O2 => H2O + Oxidized donor
  O2 + Sinapate => Oxidized donor + H2O
Rheinheimera sp.: laccase (EC 1.10.3.2), A0A3G8G7Z6. Source: Functional substitution of domain 3 (T1 copper center) of a novel laccase with Cu ions (PMID 30465829).
  Sinapate + O2 => Oxidized donor + H2O; cofactor Cu2+; rate law Michaelis-Menten; recombinant; pH 8, 55 °C; Km(Sinapate) 1.61e-05 ± 3e-07 M, kcat 98.5 ± 1.9 s^-1, Vmax 0.001428 ± 1.483e-05 M s^-1 g^-1, kcat/Km(Sinapate) 6.11e+06 M^-1 s^-1
  Sinapate + O2 => Oxidized donor + H2O; cofactor Cu2+
Trametes hirsuta: laccase (EC 1.10.3.2), Lac (B2L9C1). Source: Purification and characterization of the constitutive form of laccase from the basidiomycete Coriolus hirsutus and effect of inducers on laccase synthesis (PMID 9693088).
  Sinapate + O2 => H2O + Oxidized donor; rate law Michaelis-Menten; pH 4.9, 25 °C; kcat 577.8 s^-1, kcat/Km(Sinapate) 2.408e+07 M^-1 s^-1, concentration(O2) 0.00026 M, Km(Sinapate) 2.4e-05 M, concentration(unknown compound) 2.5e-07 M